Promazine
Mus musculus, Comparative Toxicogenomics Database, MeSH D011395

Effects on cell and tissue processes:
- Promazine inhibits the reaction [INS protein results in increased establishment of protein localization to plasma membrane], in 3T3-L1 Cells (PMID 30591588)
- Promazine inhibits the reaction [[INS protein results in increased establishment of protein localization to plasma membrane] which affects the localization of SLC2A4 protein], in 3T3-L1 Cells (PMID 30591588)
